Curated chemical-gene interactions, Comparative Toxicogenomics Database
Organism: Homo sapiens

Effects on cell and tissue processes:
- [Immunoconjugates binds to the compound] which results in decreased cytoplasmic microtubule organization, in MCF-7 Cells (PMID 33852878)
- the compound results in decreased cytoplasmic microtubule organization, in MCF-7 Cells (PMID 33852878)
- [Immunoconjugates binds to the compound] which results in decreased microtubule polymerization or depolymerization, in MCF-7 Cells (PMID 33852878)
- the compound results in decreased microtubule polymerization or depolymerization, in MCF-7 Cells (PMID 33852878)
- [Immunoconjugates binds to the compound] which results in decreased mitotic spindle organization, in MCF-7 Cells (PMID 33852878)
- the compound results in decreased mitotic spindle organization, in MCF-7 Cells (PMID 33852878)
- [Immunoconjugates binds to the compound] which results in increased negative regulation of cell population proliferation, in MCF-7 Cells (PMID 33852878)
- the compound results in increased negative regulation of cell population proliferation, in MCF-7 Cells (PMID 33852878)
- [Immunoconjugates binds to the compound] which results in increased regulation of cell cycle, in MCF-7 Cells (PMID 33852878)
- the compound results in increased regulation of cell cycle, in MCF-7 Cells (PMID 33852878)
- [Immunoconjugates results in decreased response to xenobiotic stimulus] which results in decreased susceptibility to the compound, in MCF-7 Cells (PMID 33852878)

Compound: monomethyl auristatin E (MeSH C495575)
